N-eicosanoyl-sphing-4-enine (cpd40340) in ModelSEED biochemistry

formula C38H75NO3, charge 0; SMILES CCCCCCCCCCCCC/C=C/[C@@H](O)[C@H](CO)NC(=O)CCCCCCCCCCCCCCCCCCC; InChIKey XWBWIAOWSABHFI-NUKVNZTCSA-N

Synonyms: Cer(d18:1/20:0); N-(eicosanoyl)ceramide; N-(eicosanoyl)sphing-4-enine; N-(icosanoyl)ceramide; N-(icosanoyl)sphing-4-enine; N-[(2S,3R,4E)-1,3-dihydroxyoctadec-4-en-2-yl]icosanamide; N-eicosanoylsphing-4-enine; N-eicosanoylsphingosine

ChEBI 72962

Formed in:
- Sphingoid + Icosanoyl-CoA <=> CoA + H+ + N-eicosanoyl-sphing-4-enine (rxn52053)
Consumed in:
- H2O + N-eicosanoyl-sphing-4-enine <=> Sphingoid + Arachidic acid (rxn51357)